MNXR166223: holocytochrome-c synthase

Reaction: apo-[cytochrome c] + heme b = holo-[cytochrome c]
Not balanced or not checked.
Compounds:
- apo-[cytochrome c] (MNXM1090216; rheaG:10725)
- heme b (MNXM249; chebi:60344), C34H30FeN4O4, charge -2, SMILES C=CC1=C(C)C2=CC3=C(C=C)C(C)=C4C=C5C(C)=C(CCC(=O)[O-])C6=[N+]5[Fe-2]5(N7C(=CC1=[N+]25)C(C)=C(CCC(=O)[O-])C7=C6)N43
- holo-[cytochrome c] (MNXM1090217; rheaG:10726)
EC numbers: 4.4.1.17 (holocytochrome-c synthase)

The same reaction in each source database:
- Rhea 22648: holo-[cytochrome c] = apo-[cytochrome c] + heme b
